EC 1.3.5.6: 9,9'-dicis-zeta-carotene desaturase (BRENDA)
Synonyms: CrtI, CrtQa, CrtQb, phytoene desaturase, ZDS, zeta-carotene desaturase
BRENDA pathways: carotenoid biosynthesis
KEGG pathways: Biosynthesis of secondary metabolites; Carotenoid biosynthesis

Protein in Rubrivivax gelatinosus: gene crtI [Stickforth 2011]
Natural substrates and products in Rubrivivax gelatinosus: 7,9,9'-tricis-neurosporene + a quinone -> 7,9,7',9'-tetracis-lycopene + a quinol [Stickforth 2011]; phytoene + quinone -> 7,9,9'-tricis-neurosporene + quinol [Stickforth 2011]
KM in Rubrivivax gelatinosus: 0.0048 mM for phytoene (pH 8.0, 28°C, recombinant mutant L208F) [Stickforth 2011]; 0.0148 mM for phytoene (pH 8.0, 28°C, recombinant wild-type enzyme) [Stickforth 2011]; 0.0171 mM for phytoene (pH 8.0, 28°C, recombinant mutant L208P) [Stickforth 2011]; 0.0331 mM for 7,9,9'-tricis-neurosporene (pH 8.0, 28°C, recombinant wild-type enzyme) [Stickforth 2011]; 0.0417 mM for 7,9,9'-tricis-neurosporene (pH 8.0, 28°C, recombinant mutant L208P) [Stickforth 2011]; 0.0658 mM for 7,9,9'-tricis-neurosporene (pH 8.0, 28°C, recombinant mutant L208F) [Stickforth 2011]
Function in Rubrivivax gelatinosus: metabolism (phytoene desaturase CrtI from Rubrivivax gelatinosus catalyzes simultaneously a three- and four-step desaturation producing both neurosporene and lycopene. These carotenes are intermediates for the synthesis of spheroidene and spirilloxanthin, respectively) [Stickforth 2011]; Leu208, located in a highly hydrophobic membrane-integrated region, is important in substrate binding [Stickforth 2011]
Localisation in Rubrivivax gelatinosus: membrane (transmembrane enzyme, model, overview) [Stickforth 2011]
Variants in Rubrivivax gelatinosus: D355G (naturally occuring mutation) [Stickforth 2011]; D53G (naturally occuring mutation) [Stickforth 2011]; L153P (naturally occuring mutation, which influences the secondary structure of the enzyme) [Stickforth 2011]; L208F (naturally occuring mutation, which influences the secondary structure of the enzyme) [Stickforth 2011]; L208P (naturally occuring mutation, which influences the secondary structure of the enzyme) [Stickforth 2011]; L278P (naturally occuring mutation, which influences the secondary structure of the enzyme) [Stickforth 2011]; L424P (naturally occuring mutation, which influences the secondary structure of the enzyme) [Stickforth 2011]; in mutant EP21, zeta-carotene and phytofluene, which are both early intermediates of the desaturation pathway and which are absent in the wild-type, are the main carotene products [Stickforth 2011]; P134L (naturally occuring mutation, which influences the secondary structure of the enzyme) [Stickforth 2011]; T256M (naturally occuring mutation) [Stickforth 2011]; V395A (naturally occuring mutation) [Stickforth 2011]; Y44C (naturally occuring mutation) [Stickforth 2011]
pH optimum in Rubrivivax gelatinosus: 8 (assay at) [Stickforth 2011]
Temperature optimum in Rubrivivax gelatinosus: 28 °C (assay at) [Stickforth 2011]
Cloning in Rubrivivax gelatinosus: crtI gene, construction of different mutation libraries used for screening for mutants which synthesize almost exclusively either neurosporene or lycopene, cloning n Escherichia coli strain DH5alpha [Stickforth 2011]
Names used in Rubrivivax gelatinosus: CrtI [Stickforth 2011]; phytoene desaturase [Stickforth 2011]

Protein in Capsicum annuum: studied in [Breitenbach 1999]; cv. Yolo Wonder [Josse 2000]
Natural substrates and products in Capsicum annuum: neurosporene + a quinone -> lycopene + a quinol [Breitenbach 1999]; zeta-carotene + 2 quinone -> lycopene + 2 quinol (zeta-carotene desaturase has no preference for certain isomers. The nature of the isomers formed during catalysis depends strictly on the isomeric composition of the substrate. Different lycopene isomers are formed, including substantial amounts of the all-trans form, together with 7,7',9,9'-tetracis prolycopene via the corresponding neurosporene isomers) [Breitenbach 1999]; zeta-carotene + a quinone -> neurosporene + a quinol [Breitenbach 1999]; 9,9'-dicis-zeta-carotene + 2 quinone -> 7,9,7',9'-tetracis-lycopene + 2 quinol (the expression of zeta-carotene desaturase paralleles plastid terminal oxidase (PTOX, quinol:oxygen oxidoreductase) and zeta-carotene desaturase. The three genes are expressed when carotinoid biosynthesis is enhanced during fruit ripening) [Josse 2000]
Substrates and products in Capsicum annuum: neurosporene + decyl-plastoquinone -> lycopene + decyl-plastoquinol [Breitenbach 1999]; neurosporene + decyl-ubiquinone -> lycopene + decyl-ubiquinone [Breitenbach 1999]; zeta-carotene + 2 decyl-plastoquinone -> lycopene + 2 decyl-plastoquinol (zeta-carotene desaturase has no preference for certain isomers. The nature of the isomers formed during catalysis depends strictly on the isomeric composition of the substrate. Different lycopene isomers are formed, including substantial amounts of the all-trans form, together with 7,7',9,9'-tetracis prolycopene via the corresponding neurosporene isomers) [Breitenbach 1999]; zeta-carotene + 2 decyl-ubiquinone -> lycopene + 2 decyl-ubiquinone (zeta-carotene desaturase has no preference for certain isomers. The nature of the isomers formed during catalysis depends strictly on the isomeric composition of the substrate. Different lycopene isomers are formed, including substantial amounts of the all-trans form, together with 7,7',9,9'-tetracis prolycopene via the corresponding neurosporene isomers) [Breitenbach 1999]; zeta-carotene + decyl-plastoquinone -> neurosporene + decyl-plastoquinol [Breitenbach 1999]; zeta-carotene + decyl-ubiquinone -> neurosporene + decyl-ubiquinone [Breitenbach 1999]
Cofactors in Capsicum annuum: addition of the dinucleotides FAD, NADP+ or NAD+ alone or the latter in combination with ATP results in a negligible increase in zeta-carotene desaturase activity [Breitenbach 1999]; quinone [Breitenbach 1999]
Activators (+) in Capsicum annuum: decyl-plastoquinone (enhances zeta-carotene desaturase activity significantly and increases the ratio of lycopene to neurosporene among the reaction products. Quinones other than decyl-plastoquinone and decyl-ubiquinone do not stimulate) [Breitenbach 1999]; decyl-ubiquinone (enhances zeta-carotene desaturase activity significantly and increases the ratio of lycopene to neurosporene among the reaction products. Quinones other than decyl-plastoquinone and decyl-ubiquinone do not stimulate) [Breitenbach 1999]
KM in Capsicum annuum: 0.0084 mM for zeta-carotene (pH 7.8, 28°C) [Breitenbach 1999]; 0.009 mM for Neurosporene (pH 7.8, 28°C) [Breitenbach 1999]
Function in Capsicum annuum: metabolism (the expression of zeta-carotene desaturase paralleles plastid terminal oxidase (PTOX, quinol:oxygen oxidoreductase) and zeta-carotene desaturase. The three genes are expressed when carotinoid biosynthesis is enhanced during fruit ripening) [Josse 2000]
Expression in Capsicum annuum: up-regulated (the expression of zeta-carotene desaturase paralles plastid terminal oxidase (PTOX, quinol:oxygen oxidoreductase) and zeta-carotene desaturase. The three genes are expressed when carotinoid biosynthesis is enhanced during fruit ripening) [Josse 2000]
Source tissue in Capsicum annuum: fruit [Josse 2000]
Subunits in Capsicum annuum: x * 60000, SDS-PAGE [Breitenbach 1999]
Molecular weight in Capsicum annuum: 60000 Da (x * 60000, SDS-PAGE) [Breitenbach 1999]
pH optimum in Capsicum annuum: 7.8 (assay at) [Breitenbach 1999]
Temperature optimum in Capsicum annuum: 28 °C (assay at) [Breitenbach 1999]
Cloning in Capsicum annuum: expression in Escherichia coli [Breitenbach 1999]
Names used in Capsicum annuum: zeta-carotene desaturase [Breitenbach 1999, Josse 2000]

Protein in Cereibacter sphaeroides: gene crtI [Wang 2001]
Natural substrates and products in Cereibacter sphaeroides: phytoene + quinone -> 7,9,9'-tricis-neurosporene + quinol (via phytofluene and zeta-carotene) [Wang 2001]
Substrates and products in Cereibacter sphaeroides: 7,9,9'-tricis-neurosporene + a quinone -> 7,9,7',9'-tetracis-lycopene + a quinol (mutant activity) [Wang 2001]
Function in Cereibacter sphaeroides: evolution (approximately 10% of known phytoene desaturases, as in Rhodobacter, produce neurosporene, whereas the rest produce lycopene. These two types of enzymes, although similar in function, have relatively low similarity, below 60%, in terms of nucleotide or amino acid sequence. Phytoene desaturase encoded by gene crtI is a neurosporene-producing enzyme) [Wang 2001]; physiological function (phytoene desaturase encoded by crtI catalyzes the desaturation of phytoene in the carotenoid biosynthesis pathway, approximately 10% of known phytoene desaturases, as in Rhodobacter, produce neurosporene, whereas the rest produce lycopene, mechanism controlling the product specificity, phytoene desaturase encoded by gene crtI is a neurosporene-producing enzyme, overview) [Wang 2001]
Variants in Cereibacter sphaeroides: E508G (random mutagenesis, the mutation has little effect on the enzyme activity) [Wang 2001]; F166I (random mutagenesis, a beneficial mutation that helps the conversion of product from neurosporene to lycopene) [Wang 2001]; F220S (random mutagenesis, the mutation has little effect on the enzyme activity) [Wang 2001]; H12Q (random mutagenesis, the mutation has little effect on the enzyme activity) [Wang 2001]; L148H (random mutagenesis, the beneficial mutation is highly increasing the production of lycopene to over 80%) [Wang 2001]; M402T (random mutagenesis, the mutation reduces the lycopene production rate) [Wang 2001]; alteration of product specificity of Rhodobacter sphaeroides phytoene desaturase by directed evolution combining random mutagenesis and site-directed mutagenesis, DNA sequence determinations. Beneficial mutations increase the percent of lycopene production to 90% [Wang 2001]; introduction of stop mutations, M1, M2 and M3 [Wang 2001]; V68D (random mutagenesis, a beneficial mutation that helps the conversion of product from neurosporene to lycopene) [Wang 2001]
Names used in Cereibacter sphaeroides: phytoene desaturase [Wang 2001]

Protein in Carica papaya: red-fleshed variant, single copy gene zds; yellow-fleshed variant, single copy gene zds [Yan 2011]
Natural substrates and products in Carica papaya: zeta-carotene + 2 AH2 + 2 O2 -> lycopene + 2 A + 4 H2O [Yan 2011]
Substrates and products in Carica papaya: the deduced protein possesses a dinucleotide-binding site at the N-terminus and a carotenoid-binding domain at the C-terminus [Yan 2011]; the deduced protein sequence possesses a dinucleotide-binding site at the N-terminus and a carotenoid-binding domain at the C-terminus [Yan 2011]
Function in Carica papaya: metabolism (the zeta-carotene desaturase is involved in the carotenogenic pathway, overview) [Yan 2011]; the differential accumulation of carotenoids in red- and yellow-fleshed papaya varieties, being higher in the red-fleshed variant, might be partly explained by the transcriptional level of CpPDS, encoding phytoene desaturase, and CpZDS [Yan 2011]
Source tissue in Carica papaya: fruit (high ZDS expression level in maturating fruits) [Yan 2011]; ZDS is expressed in all tissues [Yan 2011]
Subunits in Carica papaya: the deduced protein possesses a dinucleotide-binding site at the N-terminus and a carotenoid-binding domain at the C-terminus [Yan 2011]; the deduced protein sequence possesses a dinucleotide-binding site at the N-terminus and a carotenoid-binding domain at the C-terminus [Yan 2011]
Cloning in Carica papaya: gene zds, DNA and amino acid sequence determination and analysis, a single copy gene located on chromosome LG3 [Yan 2011]
Names used in Carica papaya: ZDS [Yan 2011]; zeta-carotene desaturase [Yan 2011]

Protein in Citrus sinensis: gene zds [Alferez 2013a]; studied in [Alferez 2013b]
Natural substrates and products in Citrus sinensis: 7,9,9'-tricis-neurosporene + a quinone -> 7,9,7',9'-tetracis-lycopene + a quinol [Alferez 2013a]; 9,9'-dicis-zeta-carotene + a quinone -> 7,9,9'-tricis-neurosporene + a quinol [Alferez 2013a]
Function in Citrus sinensis: metabolism (the enzyme is important in carotenoid biosynthesis pathway in citrus fruits, overview) [Alferez 2013a]; physiological function (Zds is a key gene important in the regulation of carotenoid accumulation, including the early steps of the pathway, regulated during fruit maturation. Altered flow of carotenoid precursors during fruit maturation due to abscission agents is suggested by changes in phytoene desaturase and zeta-carotene desaturase gene expression. As fruit mature, increased phytoene desaturase (Pds) and zeta-carotene desaturase (Zds) gene expression result in increased downstream carotenoid content) [Alferez 2013a]
Expression in Citrus sinensis: up-regulated (5-chloro-3-methyl-4-nitro-1H-pyrazole induces Zds expression from early to midmaturation stages, overview) [Alferez 2013a]; up-regulated (presence of 5-chloro-3-methyl-4-nitro-1H-pyrazole activates phytoene desaturase (Pds) and zeta-carotene desaturase Zds gene expression from early to midmaturation stages of fruit) [Alferez 2013b]
Source tissue in Citrus sinensis: fruit (Zds expression analysis during fruit maturation, overview) [Alferez 2013a]; flavedo (small increases in gene expression during maturation) [Alferez 2013b]
Application in Citrus sinensis: agriculture (fruit treated with 5-chloro-3-methyl-4-nitro-1H-pyrazole appear more yellow and/or orange than ethephon or control fruit at any harvest date) [Alferez 2013b]
Names used in Citrus sinensis: ZDS [Alferez 2013a, Alferez 2013b]; zeta-carotene desaturase [Alferez 2013a]

Protein in Solanum lycopersicum: cv. Ailsa Craig [Josse 2000]; ZDS (Q9SE20) [Fantini 2013]
Natural substrates and products in Solanum lycopersicum: 9,9'-dicis-zeta-carotene + 2 quinone -> 7,9,7',9'-tetracis-lycopene + 2 quinol (the expression of zeta-carotene desaturase paralleles plastid terminal oxidase (PTOX, quinol:oxygen oxidoreductase) and zeta-carotene desaturase. The three genes are expressed when carotinoid biosynthesis is enhanced during fruit ripening. Tomato ghost mutant with impaired plastid terminal oxidase accumulate phytoene in leaves and fruits) [Josse 2000]
Cofactors in Solanum lycopersicum: quinone (the expression of zeta-carotene desaturase paralleles plastid terminal oxidase (PTOX, quinol:oxygen oxidoreductase) and zeta-carotene desaturase. The three genes are expressed when carotinoid biosynthesis is enhanced during fruit ripening. Tomato ghost mutant with impaired plastid terminal oxidase accumulate phytoene in leaves and fruits) [Josse 2000]
Function in Solanum lycopersicum: metabolism (the expression of zeta-carotene desaturase paralleles plastid terminal oxidase (PTOX, quinol:oxygen oxidoreductase) and zeta-carotene desaturase. The three genes are expressed when carotinoid biosynthesis is enhanced during fruit ripening. Tomato ghost mutant with impaired plastid terminal oxidase accumulate phytoene in leaves and fruits) [Josse 2000]; physiological function (three functional units, comprising genes PSY1, PDS/ZISO, and ZDS/CrtISO, are responsible for the synthesis of 15-cis-phytoene, 9,9'-di-cis-zeta-carotene, and all-trans-lycopene, respectively. All-trans-z-carotene is detectable in nonsilenced fruits and greatly increases in ZDS-silenced ones) [Fantini 2013]
Expression in Solanum lycopersicum: up-regulated (the expression of zeta-carotene desaturase paralles plastid terminal oxidase (PTOX, quinol:oxygen oxidoreductase) and zeta-carotene desaturase. The three genes are expressed when carotinoid biosynthesis is enhanced during fruit ripening. Tomato ghost mutant with impaired plastid terminal oxidase accumulate phytoene in leaves and fruits) [Josse 2000]
Localisation in Solanum lycopersicum: chloroplast [Fantini 2013]
Source tissue in Solanum lycopersicum: fruit [Josse 2000]
Names used in Solanum lycopersicum: zeta-carotene desaturase [Josse 2000]; ZDS [Fantini 2013]

Protein in Dunaliella salina: ZDS (E0AE54) (gene zds) [Ye 2010]
Natural substrates and products in Dunaliella salina: zeta-carotene + 2 AH2 + 2 O2 -> lycopene + 2 A + 4 H2O [Ye 2010]
Function in Dunaliella salina: metabolism (the zeta-carotene desaturase is involved in the carotenogenic pathway, that is made up of three main parts: geranylgeranyl diphosphate biosynthesis, lycopene generation, and the formation of carotenoids with cyclohexene and their derivatives, overview) [Ye 2010]
Localisation in Dunaliella salina: chloroplast [Ye 2010]; Zds is a nonsecretory and nonmembraneous protein [Ye 2010]
Subunits in Dunaliella salina: x * 63900, about, sequence calculation [Ye 2010]; three-dimensional structure of Zds, comparative modeling, overview [Ye 2010]
Molecular weight in Dunaliella salina: 63900 Da (x * 63900, about, sequence calculation) [Ye 2010]
Cloning in Dunaliella salina: gene zds, DNA and amino acid sequence determination and analysis, phylogenetic analysis [Ye 2010]
Names used in Dunaliella salina: ZDS [Ye 2010]; zeta-carotene desaturase [Ye 2010]

Protein in Nostoc sp.: contains two completely unrelated zeta-carotene desaturases CrtQa and CrtQb, encoded by genes crtQa and crtQb [Breitenbach 2013]
Natural substrates and products in Nostoc sp.: 7,9,9'-tricis-neurosporene + a quinone -> 7,9,7',9'-tetracis-lycopene + a quinol (catalyzed by zeta-carotene desaturase CrtQa, very poorly by CrtQb) [Breitenbach 2013]; 9,9'-dicis-zeta-carotene + a quinone -> 7,9,9'-tricis-neurosporene + a quinol (catalyzed by zeta-carotene desaturases CrtQa and CrtQb) [Breitenbach 2013]; strain PCC 7120 contains two completely unrelated zeta-carotene desaturases CrtQa and CrtQb, which differ in their preferred utilization of zeta-carotene Z isomers. CrtQa converts zeta-carotene isomers that are poorly metabolized by CrtQb and CrtQa still possesses the Z to E isomerase function of the ancestral desaturase CrtI. CrtQb is an enzyme with one molecule of tightly bound FAD and acts as a dehydrogenase transferring hydrogen to oxidized plastoquinone. CrtQb yields only trace amounts of 7,9-Z neurosporene and 7,9,7',9'-Z lycopene [Breitenbach 2013]
Substrates and products in Nostoc sp.: zeta-carotene desaturase CrtQb converts (9Z)-zeta-carotene efficiently into (7Z,9Z)-neurosporene but stops at this stage without substantial lycopene formation. (all-E)-zeta-carotene cannot be converted by CrtQb. Similarly to (9Z)-zeta-carotene, the (all-E)-isomer is efficiently converted by CrtQa, substrate specificities, overview [Breitenbach 2013]
Cofactors in Nostoc sp.: FAD (tightly bound to zeta-carotene desaturase CrtQb) [Breitenbach 2013]
Cloning in Nostoc sp.: gene crtQa, expressionin Escherichia coli, gene crtQb, expression of CrtQB in Escherichia coli strain JM101 [Breitenbach 2013]
Names used in Nostoc sp.: CrtQa [Breitenbach 2013]; CrtQb [Breitenbach 2013]; zeta-carotene desaturase [Breitenbach 2013]

Protein in Gentiana lutea: studied in [Breitenbach 2005]
Natural substrates and products in Gentiana lutea: 7,9,9'-tricis-neurosporene + a quinone -> 7,9,7',9'-tetracis-lycopene + a quinol [Breitenbach 2005]; 9,9'-dicis-zeta-carotene + 2 quinone -> 7,9,7',9'-tetracis-lycopene + 2 quinol [Breitenbach 2005]; 9,9'-dicis-zeta-carotene + a quinone -> 7,9,9'-tricis-neurosporene + a quinol [Breitenbach 2005]
Source tissue in Gentiana lutea: leaf [Breitenbach 2005]
Temperature optimum in Gentiana lutea: 28 °C (assay at) [Breitenbach 2005]
Cloning in Gentiana lutea: expression in Escherichia coli [Breitenbach 2005]
Names used in Gentiana lutea: ZDS [Breitenbach 2005]

Protein in Auxenochlorella protothecoides: gene zds [Li 2011]
Function in Auxenochlorella protothecoides: metabolism (ZDS is a key enzyme in carotenogenesis serving downstream of zeta-carotene in the carotenoid biosynthetic pathway, overview) [Li 2011]
Expression in Auxenochlorella protothecoides: up-regulated (the zds gene expression is upregulated in response to light) [Li 2011]
Subunits in Auxenochlorella protothecoides: x * 63700, aboout, sequence calculation [Li 2011]
Molecular weight in Auxenochlorella protothecoides: 63700 Da (x * 63700, aboout, sequence calculation) [Li 2011]
Cloning in Auxenochlorella protothecoides: gene zds, DNA and amino acid sequence determination and analysis, sequence comparison and phylogenetic analysis, suncloning in Escherichia coli strain DH5alpha [Li 2011]
Names used in Auxenochlorella protothecoides: ZDS [Li 2011]; zeta-carotene desaturase [Li 2011]

Protein in Citrus unshiu: Zds (Q2PPX8) (gene zds) [Kim 2010]
Natural substrates and products in Citrus unshiu: zeta-carotene + AH2 + O2 -> neurosporene + A + H2O [Kim 2010]
Source tissue in Citrus unshiu: fruit [Kim 2010]
Variants in Citrus unshiu: ZDS is not a major target gene to increase carotenoid contents in kiwifruit, overview [Kim 2010]
Cloning in Citrus unshiu: gene ZDS, cotransformation of the Citrus unshiu carotinoid biosynthetic genes geranylgeranyl diphosphate synthase, i.e. GGPS, phytoene desaturase, i.e. PDS, zeta-carotene desaturase, i.e. ZDS, beta-carotene hydroxylase, i.e. CHX, and phytoene synthase, i.e. PSY, into Actinidia deliciosa var. deliciosa, kiwi, fruits using the micro-cross section technique for the Agrobacterium tumefaciens transfection system, method evaluation, overview [Kim 2010]
Names used in Citrus unshiu: ZDS [Kim 2010]; zeta-carotene desaturase [Kim 2010]

Protein in Triticum aestivum: LOC100270658 (B6DU63) (gene zds) [Cong 2010]
Function in Triticum aestivum: metabolism (carotene desaturation, an essential step in the carotenoid biosynthesis pathway, is catalyzed by two carotene desaturases, phytoene desaturase, PDS, and zeta-carotene desaturase, ZDS) [Cong 2010]
Source tissue in Triticum aestivum: semi-quantitative RT-PCR tissue expression analysis [Cong 2010]
Cloning in Triticum aestivum: gene zds, DNA and amino acid sequence determination and analysis, sequence comparisons and phylogenetic analysis, semi-quantitative RT-PCR expression analysis [Cong 2010]
Names used in Triticum aestivum: ZDS [Cong 2010]; zeta-carotene desaturase [Cong 2010]

Names used in unnamed organism: ZDS1 [Clotault 2008]; ZDS2 [Clotault 2008]; zeta-carotene desaturase 1 [Clotault 2008]; zeta-carotene desaturase 2 [Clotault 2008]; zeta-carotene desaturase [Breitenbach 1999, Josse 2000]

Protein in Nostoc sp. PCC 7120: contains two completely unrelated zeta-carotene desaturases CrtQa and CrtQb, encoded by genes crtQa and crtQb [Breitenbach 2013]
Natural substrates and products in Nostoc sp. PCC 7120: 7,9,9'-tricis-neurosporene + a quinone -> 7,9,7',9'-tetracis-lycopene + a quinol (catalyzed by zeta-carotene desaturase CrtQa, very poorly by CrtQb) [Breitenbach 2013]; 9,9'-dicis-zeta-carotene + a quinone -> 7,9,9'-tricis-neurosporene + a quinol (catalyzed by zeta-carotene desaturases CrtQa and CrtQb) [Breitenbach 2013]; strain PCC 7120 contains two completely unrelated zeta-carotene desaturases CrtQa and CrtQb, which differ in their preferred utilization of zeta-carotene Z isomers. CrtQa converts zeta-carotene isomers that are poorly metabolized by CrtQb and CrtQa still possesses the Z to E isomerase function of the ancestral desaturase CrtI. CrtQb is an enzyme with one molecule of tightly bound FAD and acts as a dehydrogenase transferring hydrogen to oxidized plastoquinone. CrtQb yields only trace amounts of 7,9-Z neurosporene and 7,9,7',9'-Z lycopene [Breitenbach 2013]
Substrates and products in Nostoc sp. PCC 7120: zeta-carotene desaturase CrtQb converts (9Z)-zeta-carotene efficiently into (7Z,9Z)-neurosporene but stops at this stage without substantial lycopene formation. (all-E)-zeta-carotene cannot be converted by CrtQb. Similarly to (9Z)-zeta-carotene, the (all-E)-isomer is efficiently converted by CrtQa, substrate specificities, overview [Breitenbach 2013]

Names used in unnamed organism: ZDS/SPC1 zeta-carotene desaturase [Dong 2007]; EutZds zeta-carotene desaturase [Guo 2009]; carotene desaturase zeta-carotene desaturase [Cong 2009]; zeta-carotene desaturase [Ampomah-Dwamena 2009]

Protein in Carica papaya Dwarf solo: red-fleshed variant, single copy gene zds; yellow-fleshed variant, single copy gene zds [Yan 2011]
Natural substrates and products in Carica papaya Dwarf solo: zeta-carotene + 2 AH2 + 2 O2 -> lycopene + 2 A + 4 H2O [Yan 2011]
Substrates and products in Carica papaya Dwarf solo: the deduced protein possesses a dinucleotide-binding site at the N-terminus and a carotenoid-binding domain at the C-terminus [Yan 2011]; the deduced protein sequence possesses a dinucleotide-binding site at the N-terminus and a carotenoid-binding domain at the C-terminus [Yan 2011]

Protein in Citrus sinensis valencia: gene zds [Alferez 2013a]
Natural substrates and products in Citrus sinensis valencia: 7,9,9'-tricis-neurosporene + a quinone -> 7,9,7',9'-tetracis-lycopene + a quinol [Alferez 2013a]; 9,9'-dicis-zeta-carotene + a quinone -> 7,9,9'-tricis-neurosporene + a quinol [Alferez 2013a]

Natural substrates and products in Rubrivivax gelatinosus CGMCC 6086: 7,9,9'-tricis-neurosporene + a quinone -> 7,9,7',9'-tetracis-lycopene + a quinol [Stickforth 2011]; phytoene + quinone -> 7,9,9'-tricis-neurosporene + quinol [Stickforth 2011]

Protein in Dunaliella salina UTEX LB 200: ZDS (E0AE54) (gene zds) [Ye 2010]
Natural substrates and products in Dunaliella salina UTEX LB 200: zeta-carotene + 2 AH2 + 2 O2 -> lycopene + 2 A + 4 H2O [Ye 2010]

Protein in Auxenochlorella protothecoides CS-41: gene zds [Li 2011]

Protein in Citrus sinensis L. Osbeck: studied in [Alferez 2013b]

References:
[Breitenbach 2005] Breitenbach, J.; Sandmann, G. zeta-Carotene cis isomers as products and substrates in the plant poly-cis carotenoid biosynthetic pathway to lycopene (2005), Planta, 220, 785-793.
[Dong 2007] Dong, H.; Deng, Y.; Mu, J.; Lu, Q.; Wang, Y.; Xu, Y.; Chu, C.; Chong, K.; Lu, C.; Zuo, J. The Arabidopsis Spontaneous Cell Death1 gene, encoding a zeta-carotene desaturase essential for carotenoid biosynthesis, is involved in chloroplast development, photoprotection and retrograde signalling (2007), Cell Res., 17, 458-470.
[Guo 2009] Guo, X.; Yang, L.; Hu, H.; Yang, L. Cloning and expression analysis of carotenogenic genes during ripening of autumn olive fruit (Elaeagnus umbellata) (2009), J. Agric. Food Chem., 57, 5334-5339.
[Cong 2009] Cong, L.; Wang, C.; Chen, L.; Liu, H.; Yang, G.; He, G. Expression of phytoene synthase1 and carotene desaturase crt/genes result in an increase in the total carotenoids content in transgenic elite wheat (Triticum aestivum L.) (2009), J. Agric. Food Chem., 57, 8652-8660.
[Clotault 2008] Clotault, J.; Peltier, D.; Berruyer, R.; Thomas, M.; Briard, M.; Geoffriau, E. Expression of carotenoid biosynthesis genes during carrot root development (2008), J. Exp. Bot., 59, 3563-3573.
[Ampomah-Dwamena 2009] Ampomah-Dwamena, C.; McGhie, T.; Wibisono, R.; Montefiori, M.; Hellens, R.P.; Allan, A.C. The kiwifruit lycopene beta-cyclase plays a significant role in carotenoid accumulation in fruit (2009), J. Exp. Bot., 60, 3765-3779.
[Breitenbach 1999] Breitenbach, J.; Kuntz, M.; Takaichi, S.; Sandmann, G. Catalytic properties of an expressed and purified higher plant type zeta-carotene desaturase from Capsicum annuum (1999), Eur. J. Biochem., 265, 376-383.
[Josse 2000] Josse, E.M.; Simkin, A.J.; Gaffé, J.; Labouré, A.M.; Kuntz, M.; Carol, P. A plastid terminal oxidase associated with carotenoid desaturation during chromoplast differentiation (2000), Plant Physiol., 123, 1427-1436.
[Stickforth 2011] Stickforth, P.; Sandmann, G. Structural and kinetics properties of a mutated phytoene desaturase from Rubrivivax gelatinosus with modified product specificity (2011), Arch. Biochem. Biophys., 505, 118-122.
[Wang 2001] Wang, C.W.; Liao, J.C. Alteration of product specificity of Rhodobacter sphaeroides phytoene desaturase by directed evolution (2001), J. Biol. Chem., 276, 41161-41164.
[Cong 2010] Cong, L.; Wang, C.; Li, Z.; Chen, L.; Yang, G.; Wang, Y.; He, G. cDNA cloning and expression analysis of wheat (Triticum aestivum L.) phytoene and zeta-carotene desaturase genes (2010), Mol. Biol. Rep., 37, 3351-3361.
[Ye 2010] Ye, Z.; Jiang, J. Analysis of an essential carotenogenic enzyme: zeta-carotene desaturase from unicellular alga Dunaliella salina (2010), J. Agric. Food Chem., 58, 11477-11482.
[Yan 2011] Yan, P.; Gao, X.Z.; Shen, W.T.; Zhou, P. Cloning and expression analysis of phytoene desaturase and zeta-carotene desaturase genes in Carica papaya (2011), Mol. Biol. Rep., 38, 785-791.
[Kim 2010] Kim, M.; Kim, S.C.; Song, K.J.; Kim, H.B.; Kim, I.J.; Song, E.Y.; Chun, S.J. Transformation of carotenoid biosynthetic genes using a micro-cross section method in kiwifruit (Actinidia deliciosa cv. Hayward) (2010), Plant Cell Rep., 29, 1339-1349.
[Breitenbach 2013] Breitenbach, J.; Bruns, M.; Sandmann, G. Contribution of two zeta-carotene desaturases to the poly-cis desaturation pathway in the cyanobacterium Nostoc PCC 7120 (2013), Arch. Microbiol., 195, 491-498.
[Alferez 2013a] Alferez, F.; Pozo, L.V.; Rouseff, R.R.; Burns, J.K. Modification of carotenoid levels by abscission agents and expression of carotenoid biosynthetic genes in valencia sweet orange (2013), J. Agric. Food Chem., 61, 3082-3089.
[Li 2011] Li, M.; Gan, Z.; Cui, Y.; Shi, C.; Shi, X. Cloning and characterization of the zeta-carotene desaturase gene from Chlorella protothecoides CS-41 (2011), J. Biomed. Biotechnol., 2011, 731542.
[Alferez 2013b] Alferez, F.; Pozo, L.; Rouseff, R.; Burns, J. Modification of carotenoid levels by abscission agents and expression of carotenoid biosynthetic genes in Valencia sweet orange (2013), J. Agric. Food Chem., 61, 3082-3089 .
[Fantini 2013] Fantini, E.; Falcone, G.; Frusciante, S.; Giliberto, L.; Giuliano, G. Dissection of tomato lycopene biosynthesis through virus-induced gene silencing (2013), Plant Physiol., 163, 986-998 .